Possible Homo sapiens genes, matched automatically to the figure's text: OFCC1, TBXAS1

Caption: Heterologous taxadiene design, implementation, and optimization. Strain MG1655 was engineered for plasmid stabilization (ΔrecA ΔendA) and to support the T7 promoter (DE3). Having been previously identified and sequenced, the heterologous geranylgeranyl diphosphate synthase (ggpps) and taxadiene synthase (txs) genes were synthesized, codon optimized, and truncated to remove suspected signaling regions before being introduced via plasmid. Both native bottleneck MEP genes and the heterologous genes were designed for a range of expression levels through modifications to promoter (black circle preceding operon) strength (trc, T5, and T7) and gene dosage. Upstream and downstream pathway balancing allowed optimized taxadiene titers.
Paper: Toward Biosynthetic Design and Implementation of Escherichia coli-Derived Paclitaxel and Other Heterologous Polyisoprene Compounds. Ming Jiang, et al. Appl Environ Microbiol. 2012 Apr;78(8):2497-2504. PMC3318847, Fig 2
Pathway figure: Heterologous taxadiene design, implementation, and optimization
